ARHGAP31-AS1 (Homo sapiens): relations recorded in Comparative Toxicogenomics Database

ARHGAP31-AS1 is affected by S-(1,2-dichlorovinyl)-L-cysteine [PMID 35811015]; aristolochic acid A [PMID 33212167]; lipopolysaccharide [PMID 35811015].